Pathway figure: ZIKV genome structure and signaling transductions underlying ZIKV infection
Paper: How does Zika virus cause microcephaly?. Zhexing Wen, et al. Genes Dev. 2017 May 1;31(9):849-861. PMC5458753, F1
Possible Homo sapiens genes, matched automatically to the figure's text: AXL, TYRO3, TLR3, MTOR, STAT2

Caption: ZIKV genome structure and signaling transductions underlying ZIKV infection. (A) A diagram of ZIKV genomic RNA. (Red arrows) Mutations in the Brazilian strain of ZIKV compared with the French Polynesian strain; (blue arrows) mutations in the Asian strain compared with the African strain; (purple arrow) a mutation of the Brazilian strain in the E protein Asn154. (B) A diagram showing the viral replication pathway and pathogenesis pathways activated upon ZIKV infection.
